T-box(Val) regulon
Lactobacillus helveticus DPC 4571, RegPrecise 3

Biological process: Amino acid metabolism
Effector: Val-tRNA
Regulator family: RF00230
Regulog: T-box(Val) - Lactobacillaceae
Regulator type: RNA regulatory element
Size: 1 genes in 1 operons
Method: comparative genomics reconstruction; positions are relative to the first gene's start codon

Regulated operons:
Operon valS
  Element: CCAAAGCAAGAATCA... at -242 (score 73.6)
  valS (lhv_0841): Valyl-tRNA synthetase (EC 6.1.1.9)
